Variations in diet cause alterations in microbiota and metabolites that follow changes in disease severity in a multiple sclerosis model
Variations in diet cause alterations in microbiota and metabolites that follow changes in disease severity in a multiple sclerosis model. J. E. Libbey, et al. Benef Microbes. ;9(3):495-513. PMC5918152

Several faeces metabolites, altered with significance on day 16 with disease in targeted analysis, share the common glycolysis/tricarboxylic acid (TCA) pathway. Grey arrows indicate multi-step reactions. The data presented in table format are discussed in the Metabolomics portion of the Results section; metabolites that were altered In 2 or more of the comparisons are similarly shaded in . * P<0.05.Abbreviations: AMP = adenosine monophosphate; ADP = adenosine diphosphate; ATP = adenosine triphosphate; Pi = phosphate; Glucose/Fructose-6-P = glucose/fructose-6-phosphate; Glucose/Fructose-1-P = glucose/fructose-1-phosphate; Fru-1,6-diP = fructose-1,6-diphosphate; SH-7-P = sedoheptulose-7-phosphate; SH = sedoheptulose; 3/2-PGA = 3/2-phosphoglycerate; PEP = phosphoenolpyruvate; 12:0 FA = lauric acid; 16:1 FA = palmitelaidic acid; 5-HIAA = 5-hydroxyindoleacetic acid; 1-MPG = 1-monopalmitoylglycerol; 1-MSG = 1-monostearylglycerol; 2/3-HB Acid = 2/3-hydroxybutyric acid; Free FA = free fatty acids; 2-KG Acid = 2-ketoglutaric acid; Succ-CoA= succinyl-CoA; a-KB Acid = α-ketobutyric acid; GDP = guanosine diphosphate; GTP = guanosine triphosphate; Auto = autoclaved; Irrad = irradiated.

Text mining of the figure suggests these Homo sapiens genes: PAEP, MFAP1, WDTC1
